Curated chemical-gene interactions, Comparative Toxicogenomics Database
Organism: Saimiri sciureus

Interactions in context:
- the compound binds to and results in increased activity of GRM2 protein (PMID 16675638)
- the compound binds to and results in increased activity of GRM3 protein (PMID 16675638)

Compound: LY 379268 (MeSH C118218)
